DTYMK (deoxythymidylate kinase (thymidylate kinase))
Signalling relations curated in SPIKE. Organism: Homo sapiens.

Upstream: APC/C-FZR1 inhibits (-) DTYMK by ubiquitination [Gutierrez 2006, PMID 16647857]
Upstream: APC/C-CDC20 inhibits (-) DTYMK by ubiquitination [Gutierrez 2006, PMID 16647857]
Interacts with: VHL (Y2H) [PMID 17145710]